# NosR/NirI family transcriptional regulator, nitrite reductase regulator
KEGG ortholog K19343
Symbol: nirI

## Functional classification
- KEGG Orthology (KO) > Brite Hierarchies > Protein families: genetic information processing > Transcription factors
- Transcription factors > Prokaryotic type > Other transcription factors > Others

## Cross-references
- COG: COG3901 COG0348

## References
- Saunders NF et al. Transcription regulation of the nir gene cluster encoding nitrite reductase of Paracoccus denitrificans involves NNR and NirI, a novel type of membrane protein. Mol Microbiol 34:24-36 (1999) doi:10.1046/j.1365-2958.1999.01563.x
- de Boer AP et al. Isolation, sequencing and mutational analysis of a gene cluster involved in nitrite reduction in Paracoccus denitrificans. Antonie Van Leeuwenhoek 66:111-27 (1994) PMID:7747927
